Possible Homo sapiens genes, matched automatically to the figure's text: H1-0, H1-1, H1-2, H1-3, H1-4, H1-5, H1-6, H1-7, H1-8, H1-10, H2AB1, H2AJ, H2AZ2, H2AX, MACROH2A1, MACROH2A2, H2AZ1, H2AC1, H2AC6, H2AC7, H2AC12, H2AC14, H2AC21, H2AC20, H2AC25, H2BC1, H2BC3, H2BC5, H2BC9, H2BC11, H2BC12, H2BC13, H2BC14, H2BC15, H2BC17, H2BC18, H2BC19P, H2BC20P, H2BC21, H2BC26, H2BC12L, H2BW2, H2BW1, H3-4, H3-5, H4C7, PIK3CA, PIK3CB, PIK3CD, PIK3CG, PIK3R3, PIK3R4, PIK3R5, PIK3R6, PIK3R1, PIK3R2, PRRT2, PRKCA, PRKCB, PRKCD, PRKCE, PRKCG, PRKCH, PRKCI, PRKCQ, PRKCZ, PRKD3, ATM, TP53, TP63, TP73, MAPK8, MAPK9, MAPK10, PSMA1, PSMA2, PSMA3, PSMA4, PSMA5, PSMA6, PSMA7, PSMA8, PSMB1, PSMB10, PSMB2, PSMB3, PSMB4, PSMB5, PSMB6, PSMB7, PSMB8, PSMB9, PSMC1, PSMC2, PSMC3, PSMC4, PSMC5, PSMC6, PSMD1, PSMD10, PSMD11, PSMD12, PSMD13, PSMD14, PSMD2, PSMD3, PSMD4, PSMD5, PSMD6, PSMD7, PSMD8, PSMD9, PSME1, PSME2, PSME3, PSMF1, SEM1, USP5, HIF1A, EPAS1, HIF3A, EPHB2, MAPK1, MAPK3

Caption: Schematic diagram showing the rationales of lytic induction treatment of EBV-associated cancers. Multiple classes of chemical inducer trigger EBV lytic induction via activating different cellular signaling pathways with extensive cross-talks. Histone deacetylase inhibitors and protein kinase C (PKC) activators induce the PKCdelta and ATM signaling pathway. Chemotherapeutic agents activate the ATM-p53 signaling axis as well as the PI3K/p38MAPK/JNK signaling. Proteasome inhibitors trigger autophagy and ER stress which induce EBV reactivation via activating JNK and C/EBPβ. The intracellular iron chelators induce hypoxia via HIFα and ERK activation, causing EBV lytic induction. Through inducing the IE genes BZLF1 and BRLF1, the chemical inducers switch on EBV lytic cycle. The expression of IE proteins further induces the early lytic proteins BGLF4 (protein kinase) and BXLF1 (thymidine kinase) which convert the ganciclovir into cytotoxic drugs to kill cancer cells during the cytolytic treatment.
Paper: Targeting Epstein-Barr Virus in Nasopharyngeal Carcinoma. Pok Man Hau, et al. Front Oncol. 2020;10:600. PMC7247807, F4
Pathway figure: Schematic diagram showing the rationales of lytic induction treatment of EBV-associated cancers
